EPX
Type: protein
Organism: Homo sapiens
Identifier: P11678
Protein name: Eosinophil peroxidase

Curated causal relations that act on it:
- EPX (Eosinophil peroxidase) up-regulates the activity of EPX by post translational modification.
  Evidence (PMID 18694936; Homo sapiens, eosinophil): Human eosinophils are bone marrow-derived, non-dividing granulocytes of the innate immune system, which store the highly cationic proteins eosinophil peroxidase (EPO), major basic protein (MBP), eosinophil-derived neurotoxin (EDN), and eosinophil cationic protein (ECP) in secondary granules. we demonstrated that Tyr nitration of the eosinophil granule proteins is exclusively mediated by EPO, in the presence of functional NADPH oxidase and minute amounts of NOx. EPO appears to nitrate itself via an autocatalytic mechanism.